MNXR137527: Keto-ylation-1-for-keto-meroacid-1

Reaction: cis-19-cis-39-C58oyl-ACP (MNXM10975) + S-adenosyl-L-methionine (MNXM1363767) + H2O (WATER) = cis-39-C59oyl-ACP (MNXM11005) + S-adenosyl-L-homocysteine (MNXM1102167)
Not balanced or not checked.
Compounds:
- cis-19-cis-39-C58oyl-ACP (MNXM10975; seedM:cpd16918)
- S-adenosyl-L-methionine (MNXM1363767; chebi:59789), C15H23N6O5S, charge 1, SMILES C[S+](CC[C@H]([NH3+])C(=O)[O-])C[C@H]1O[C@@H](N2C=NC3=C2N=CN=C3N)[C@H](O)[C@@H]1O
- H2O (WATER; mnx:WATER), H2O, charge 0, SMILES [H]O[H]
- cis-39-C59oyl-ACP (MNXM11005; seedM:cpd16932)
- S-adenosyl-L-homocysteine (MNXM1102167; chebi:57856), C14H20N6O5S, charge 0, SMILES NC1=NC=NC2=C1N=CN2[C@@H]1O[C@H](CSCC[C@H]([NH3+])C(=O)[O-])[C@@H](O)[C@H]1O

The same reaction in each source database:
- ModelSEED rxn13485 (Keto-ylation-1-for-keto-meroacid-1; KET3KMER1): H2O + S-Adenosyl-L-methionine + cis-19-cis-39-C58oyl-ACP = S-Adenosyl-homocysteine + H+ + cis-39-C59oyl-ACP
